UBE2R2 (Homo sapiens): relations recorded in Comparative Toxicogenomics Database
This database curates links between chemicals and genes. Its gene-to-gene pairs are inferred by rule, often only because both genes are linked to the same chemical, so the cited papers may not show a direct effect.

UBE2R2 has its expression controlled by NOG [PMID 27188386].
UBE2R2 has its state changed by ABCB1 [PMID 25728017, 28903495]; ALAD [PMID 16341691, 19515364, 20510440, 28903495, 30025905, 30081045]; ALDH2 [PMID 28212632, 28903495]; BACH1 [PMID 28903495, 36096218]; GCLM [PMID 25728017, 28903495]; GSTT1 [PMID 25728017, 28903495]; HECTD4 [PMID 28212632, 28903495]; MT2A [PMID 22005883, 28903495]; MYL2 [PMID 28212632, 28903495]; SLC11A2 [PMID 25483413, 28903495]; SLC4A7 [PMID 17687451, 28903495]; STIM1 [PMID 24953315, 28903495]; TRPC1 [PMID 24953315, 28903495]; VDR [PMID 19515364, 20692022, 23433214, 28903495].
UBE2R2 is affected by 4-(N-nitrosomethylamino)-1-(3-pyridyl)butan-1-one [PMID 19038236]; Aflatoxin B2 alpha [PMID 30157460]; aflatoxin B1 [PMID 30157460]; aristolochic acid A [PMID 33212167]; benzo[a]pyrene diol epoxide I [PMID 19150397]; butanal [PMID 26079696]; dorsomorphin [PMID 27188386]; formaldehyde [PMID 23649840]; glycidyl methacrylate [PMID 36641056]; ivermectin [PMID 32959892]; lead(0) [PMID 28903495]; silicon dioxide [PMID 23806026]; trichostatin A [PMID 28542535]; valproic acid [PMID 17292431, 23179753, 25979313, 26272509, 27188386, 28001369].